SNORA3B (Homo sapiens): relations recorded in Comparative Toxicogenomics Database

SNORA3B is affected by (-)-epigallocatechin 3-gallate [PMID 22079256]; Lactic Acid [PMID 30851411]; bisphenol A [PMID 29275510]; chromium(6+) [PMID 30690063]; cisplatin [PMID 27392435]; doxorubicin [PMID 29803840]; methylisothiazolinone [PMID 31629900]; potassium chromate [PMID 22079256, 22714537]; versicolorin A [PMID 32106047].